RPS7: innate immunity interactions
Curated in InnateDB. Organism: Homo sapiens.

RNF2 (RING1B) physically associates with RPS7 (physical association). anti bait coimmunoprecipitation, epithelial cell, prostate gland, PMID 24457600